Reactions with no subsystem in Escherichia coli HS
Subsystem of iEcHS_1320, a genome-scale metabolic model of Escherichia coli HS. It holds 6 reactions and 6 genes.

- Cellobiose [extracellular space] + Phosphoenolpyruvate [cytosol] -> 6-Phospho-beta-D-glucosyl-(1,4)-D-glucose [cytosol] + Pyruvate [periplasm]. Cellobiose transport via PEP:Pyr PTS, encoded by EcHS_A1620.
- Galactosyl-glucosyl-inner core oligosaccharide lipid A + UDPglucose -> Glucosyl-galactosyl-glucosyl-inner core oligosaccharide lipid A + H+ + UDP in the cytosol. Glucosyltransferase II (LPS core synthesis), encoded by rfaI [EcHS_A3838].
- Glucosyl-galactosyl-glucosyl-inner core oligosaccharide lipid A + UDPglucose -> Glucosyl-glucosyl-galactosyl-glucosyl-inner core oligosaccharide lipid A + H+ + UDP in the cytosol. Glucosyltransferase III (LPS core synthesis), encoded by waaW [EcHS_A3835].
- O2 + Phenylpyruvate -> 2-Hydroxyphenylacetate + CO2 in the cytosol. Phenylpyruvate:oxygen oxidoreductase (hydroxylating,decarboxylating) (EC 1.13.11.27), encoded by EcHS_A4453.
- (S)-3-Hydroxyisobutyryl-CoA + H2O -> 3-Hydroxy-2-methylpropanoate + CoA + H+ in the cytosol. 3-hydroxyisobutyryl-CoA hydrolase (EC 3.1.2.4), encoded by EcHS_A4452.
- ATP + Heptosyl-phospho-heptosyl-heptosyl-kdo2-lipidA -> ADP + H+ + Phospho-heptosyl-phospho-heptosyl-heptosyl-kdo2-lipidA in the cytosol. LPS heptose kinase II (LPS core synthesis), encoded by rfaY [EcHS_A3836].

Genes: waaW, EcHS_A1620, rfaI, EcHS_A4453, EcHS_A4452, rfaY